Crossover junction endodeoxyribonuclease rusA (rusA, b0550, UniProt P0AG74); also called Holliday junction nuclease rusA, Holliday junction resolvase

Organism: Escherichia coli K-12 MG1655
EC: 3.1.21.10
General function: Involved in crossover junction endodeoxyribonuclease activity
Specific function: Endonuclease that resolves Holliday junction intermediates made during homologous genetic recombination and DNA repair. Exhibits sequence and structure-selective cleavage of four-way DNA junctions, where it introduces symmetrical nicks in two strands of the same polarity at the 5' side of CC dinucleotides. Corrects the defects in genetic recombination and DNA repair associated with inactivation of ruvAB or ruvC

Gene Ontology
Function: binding; cation binding; ion binding; magnesium ion binding; metal ion binding
Process: cellular macromolecule metabolic process; DNA metabolic process; DNA recombination; DNA repair; macromolecule metabolic process; metabolic process

References
PMID 9278503, PMID 9973560, PMID 11080453, PMID 9169457, PMID 9571038, PMID 16738553, PMID 17028102, PMID 8648624, PMID 14656440, PMID 7813450